Text mining of the figure suggests these Homo sapiens genes: GSC, AHR, AANAT, CYP1B1, SOD2, BMAL1, PDC
Text mining of the figure suggests these Mus musculus genes: Gsc, Ahr, Aanat, Cyp1b1, Sod2, Bmal1, Pdc

Caption: AhR activation not only increases CYP1B1 and the NAS/melatonin ratio but also oxidizes S1P lyase, leading to an increase in S1P. S1P is increased and ceramide decreased by the elevation in acid ceramidase in GBM/GSC. The increase in the S1P/ceramide ratio contributes to GBM/GSC survival, proliferation, migration and chemoresistance. The decrease in ceramide attenuates its suppression of 14-3-3, thereby potentiating the mitochondrial melatonergic pathway. Pineal melatonin is taken up by PEPT1/2 into mitochondria and induces Bmal1, which inhibits PDK, leading to disinhibition of the PDC, resulting in increased conversion of pyruvate to acetyl-CoA. Acetyl-CoA increases ATP from the TCA cycle and OXPHOS, as well as being a necessary co-substrate for AANAT and melatonergic pathway activation. Melatonin is intimately linked with the regulation of sirtuins and with antioxidant enzymes, including SOD2. Melatonin also inhibits the oxidized S1P lyase, leading to a decrease in S1P oncogenic effects. It is by such processes that variations in the mitochondrial melatonergic pathway are intimately linked to the intra- and extracellular processes in GBM/GSC and the cells of the tumour microenvironment. AANAT: aralkylamine N-acetyltransferase; AhR: aryl hydrocarbon receptor; ASMT: acetylserotonin methyltransferase; CYP: cytochrome P450; GBM: glioblastoma multiforme; GSC: glioblastoma stem-like cells; NAS: N-acetylserotonin; OXPHOS: oxidative phosphorylation; PDC: pyruvate dehydrogenase complex; PDK: pyruvate dehydrogenase kinase; PEPT: peptide transporter; S1P: sphingosine-1-phosphate; SOD: superoxide dismutase; TCA: tricarboxylic acid
Paper: Glioblastoma chemoresistance: roles of the mitochondrial melatonergic pathway. George Anderson. Cancer Drug Resist. 2020;3(3):334-355. PMC8992488, F2
Pathway figure: Glioblastoma chemoresistance: roles of the mitochondrial melatonergic pathway
